A compound

Properties:
  Formula: C16H10N2O7S2. 2Na
  Exact mass: 451.9725
  Mol weight: 452.37

This compound is CI Orange G.
KEGG compound C19372
Also called: C.I. Orange G

Cross-references:
  CAS: 1936-15-8
  PubChem: 124490044
  ChEBI: 82427
